# Alkaline phosphatase (alp3, UniProt H9GX67)

Organism: not recorded
EC: 3.1.3.1

## Reactions catalysed
Thiamine monophosphate + Water => Thiamine + Phosphate